Gabra6+Gabrb3+Gabrd
Organism: Mus musculus

Ligands in cell-cell communication lists:
1. Slc32a1+Gad1: listed by CellChatDB v2; GABA-A signalling; non-protein signaling; PMID 34417930, 23038269
2. Slc32a1+Gad2: listed by CellChatDB v2; GABA-A signalling; non-protein signaling; PMID 34417930, 23038269
3. Slc6a1+Gad1: listed by CellChatDB v2; GABA-A signalling; non-protein signaling; PMID 34417930, 23038269
4. Slc6a1+Gad2: listed by CellChatDB v2; GABA-A signalling; non-protein signaling; PMID 34417930, 23038269
5. Slc6a11+Gad1: listed by CellChatDB v2; GABA-A signalling; non-protein signaling; PMID 34417930, 23038269
6. Slc6a11+Gad2: listed by CellChatDB v2; GABA-A signalling; non-protein signaling; PMID 34417930, 23038269
7. Slc6a12+Gad1: listed by CellChatDB v2; GABA-A signalling; non-protein signaling; PMID 34417930, 23038269
8. Slc6a12+Gad2: listed by CellChatDB v2; GABA-A signalling; non-protein signaling; PMID 34417930, 23038269
9. Slc6a13+Gad1: listed by CellChatDB v2; GABA-A signalling; non-protein signaling; PMID 34417930, 23038269
10. Slc6a13+Gad2: listed by CellChatDB v2; GABA-A signalling; non-protein signaling; PMID 34417930, 23038269
11. Slc6a6+Gad1: listed by CellChatDB v2; GABA-A signalling; non-protein signaling; PMID 34417930, 23038269
12. Slc6a6+Gad2: listed by CellChatDB v2; GABA-A signalling; non-protein signaling; PMID 34417930, 23038269
13. Slc6a8+Gad1: listed by CellChatDB v2; GABA-A signalling; non-protein signaling; PMID 34417930, 23038269
14. Slc6a8+Gad2: listed by CellChatDB v2; GABA-A signalling; non-protein signaling; PMID 34417930, 23038269